NarQ Two-Component Signal Transduction System, nitrate dependent

Organism: Escherichia coli K-12 MG1655
Source: EcoCyc 27.1

Steps:
1. NarQ-N-phospho-L-histidine [inner membrane (sensu Gram-negative Bacteria)] + NARL-MONOMER [cytosol] => PHOSPHO-NARL [cytosol] + sensor histidine kinase NarQ [inner membrane] (NARLQ-RXN)
   no enzyme is linked to this step in the database
2. NarQ-N-phospho-L-histidine [inner membrane (sensu Gram-negative Bacteria)] + DNA-binding transcriptional dual regulator NarP [cytosol] => DNA-binding transcriptional dual regulator NarP-phosphorylated [cytosol] + sensor histidine kinase NarQ [inner membrane] (NARPQ-RXN)
   no enzyme is linked to this step in the database
3. ATP [cytosol] + sensor histidine kinase NarQ [inner membrane] => ADP [cytosol] + NarQ-N-phospho-L-histidine [inner membrane (sensu Gram-negative Bacteria)] (NARQ-RXN)
   no enzyme is linked to this step in the database

Genes (3): narP, narQ, narL

Identifier: PWY0-1514
Pathway class: Signal transduction pathways
Evidence: computational, experimental
References: PMID 19968795, 16377617, 15522865, 1508040

Summary:
In E. coli K-12 the two paralogous two-component systems NarXL and NarQP collaborate to control anaerobic respiratory gene expression in response to nitrate and nitrite. NarX and NarQ are the sensor histidine kinases, NarL and NarP the response regulators. The systems have a discriminatory response to nitrate and nitrite and there is cross talk between the sensor kinases and the response regulators. In this way a complex response to the dynamic ratio of nitrate and nitrite during anaerobiosis is mediated.

Reviews: [PMID 8412692, 7855431, 12546643]
